An Orc1-2-centered network of DNA damage response in S
An Orc1/Cdc6 ortholog functions as a key regulator in the DNA damage response in Archaea. Mengmeng Sun, et al. Nucleic Acids Res. 2018 Jul 27;46(13):6697-6711. PMC6061795, F8

An Orc1-2-centered network of DNA damage response in S. islandicus. DNA damage agents yield lesions on DNA that will be converted into double-stranded breaks, which activate the DNA damage signal transduction pathway in this archaeon. Then, the global regulator, Orc1-2 is probably activated by posttranslational modifications, such as phosphorylation and/or acetylation. The activated form of Orc1-2 then recognizes DDRE present in the promoters of DDR genes and activates or represses their expression, including several different cellular processes as well as its own gene. AAA+: ATPases associated with diverse cellular activities; wH: wing-helix DNA binding domain; DDRE: DNA damage-responsive element; BRE: Transcriptional factor B (TFB) recognition element; TATA; TATA box serving as the binding site for TATA-binding protein (TBP); TTS: transcription start site; Ups: UV-responsive pili of Sulfolobus; Ced: Crenarchaeal system for exchange of DNA.

Candidate Homo sapiens genes, from OCR of the figure and alias matching: ORC1, ORC2, MRE11, RAD50, ORC3, ORC5, ORC6, ORC4, TBP
